Methoxymalonyl-[acp]
KEGG compound C18616
Also called: Methoxymalonyl-ACP; (2R)-Methoxymalonyl-[acp]

Properties:
  Formula: C4H5O4SR

Cross-references:
  PubChem: 124489290
  ChEBI: 81867
